# Glucametacin (INN)
KEGG drug D08021
Also called: Glucametan (TN)

[Properties]
- Formula: C25H27ClN2O8
- Exact mass: 518.1456
- Mol weight: 518.94

[Efficacy]
- Analgesic, Anti-inflammatory, Antipyretic

[Class]
- Anti-inflammatory
- DG01504  Nonsteroidal anti-inflammatory drug (NSAID)
- DG01906  Anti-inflammatory drug, acetic acid derivatives

[Classification]
- Drug groups > Anti-inflammatory > DG01504  Nonsteroidal anti-inflammatory drug (NSAID) > DG01906  Anti-inflammatory drug, acetic acid derivatives

[Cross-references]
- CAS: 52443-21-7
- PubChem: 96024714
- LigandBox: D08021
- NIKKAJI: J9.932E
